# Pyributicarb
KEGG compound C18422

[Properties]
Formula: C18H22N2O2S
Exact mass: 330.1402
Mol weight: 330.4445

[Classification]
Pesticides > Pesticides > Herbicides > Thiocarbamate herbicides

[Cross-references]
CAS: 88678-67-5
PubChem: 124489096
ChEBI: 81736
